Air Pollutants (part 46 of 72)
Homo sapiens, Comparative Toxicogenomics Database, MeSH D000393

- [Air Pollutants results in increased abundance of Ozone] which affects the expression of PNPO mRNA (PMID 35430440)
- [Air Pollutants results in increased abundance of Particulate Matter analog] which results in decreased expression of PODNL1 mRNA (PMID 38156290)
- [Air Pollutants results in increased abundance of Particulate Matter] which results in decreased expression of PODNL1 mRNA (PMID 38156290)
- [Air Pollutants results in increased abundance of Particulate Matter analog] which results in decreased expression of PODXL mRNA (PMID 38156290)
- [Air Pollutants results in increased abundance of Particulate Matter] which results in decreased expression of PODXL mRNA (PMID 37586242, 38156290)
- [Air Pollutants results in increased abundance of Particulate Matter] which results in increased expression of PODXL2 mRNA (PMID 37586242)
- [Smoke results in increased abundance of Air Pollutants] which results in decreased expression of POFUT2 mRNA (PMID 38245732)
- [Air Pollutants results in increased abundance of Particulate Matter] which results in increased expression of POFUT3 mRNA (PMID 38156290)
- [Air Pollutants results in increased abundance of Particulate Matter] which results in decreased expression of POGLUT1 mRNA (PMID 37586242)
- [Air Pollutants results in increased abundance of Particulate Matter] which results in decreased expression of POGLUT2 mRNA (PMID 37586242)
- [Smoke results in increased abundance of Air Pollutants] which results in increased expression of POGLUT3 mRNA (PMID 38245732)
- [Air Pollutants results in increased abundance of [Acrolein co-treated with methacrylaldehyde co-treated with alpha-pinene co-treated with Ozone]] which results in increased expression of POGZ mRNA (PMID 32699268)
- [Air Pollutants results in increased abundance of Particulate Matter] which results in decreased expression of POLA1 mRNA (PMID 37586242)
- [Air Pollutants results in increased abundance of Ozone] which affects the expression of POLA2 mRNA (PMID 35430440)
- [Air Pollutants results in increased abundance of Ozone] which affects the expression of POLD1 mRNA (PMID 35430440)
- [Air Pollutants results in increased abundance of Ozone] which affects the expression of POLD3 mRNA (PMID 35430440)
- [Air Pollutants results in increased abundance of Ozone] which affects the expression of POLD4 mRNA (PMID 35430440)
- [Air Pollutants results in increased abundance of [Acrolein co-treated with methacrylaldehyde co-treated with alpha-pinene co-treated with Ozone]] which results in increased expression of and results in increased oxidation of POLE mRNA (PMID 32699268)
- [Air Pollutants results in increased abundance of Particulate Matter] which results in decreased expression of POLE2 mRNA (PMID 37586242)
- [Air Pollutants results in increased abundance of Particulate Matter] which results in decreased expression of POLE3 mRNA (PMID 37586242)
- [Air Pollutants results in increased abundance of [Acrolein co-treated with methacrylaldehyde co-treated with alpha-pinene co-treated with Ozone]] which results in increased oxidation of POLG mRNA (PMID 32699268)
- [Air Pollutants results in increased abundance of Ozone] which affects the expression of POLG mRNA (PMID 35430440)
- [Air Pollutants results in increased abundance of Particulate Matter] which results in decreased expression of POLI mRNA (PMID 37586242)
- [Air Pollutants results in increased abundance of [Acrolein co-treated with methacrylaldehyde co-treated with alpha-pinene co-treated with Ozone]] which results in increased oxidation of POLL mRNA (PMID 32699268)
- [Air Pollutants results in increased abundance of [Acrolein co-treated with methacrylaldehyde co-treated with alpha-pinene co-treated with Ozone]] which results in decreased expression of POLM mRNA (PMID 32699268)
- [Air Pollutants results in increased abundance of Particulate Matter] which results in decreased expression of POLQ mRNA (PMID 37586242)
- [Air Pollutants results in increased abundance of Ozone] which affects the expression of POLR1A mRNA (PMID 35430440)
- [Air Pollutants results in increased abundance of [Acrolein co-treated with methacrylaldehyde co-treated with alpha-pinene co-treated with Ozone]] which results in increased oxidation of POLR1D mRNA (PMID 32699268)
- [Air Pollutants results in increased abundance of Particulate Matter] which results in decreased expression of POLR1D mRNA (PMID 37586242)
- [Smoke results in increased abundance of Air Pollutants] which results in decreased expression of POLR1D mRNA (PMID 38245732)
- [Air Pollutants results in increased abundance of Particulate Matter] which results in decreased expression of POLR1G mRNA (PMID 37586242)
- [Smoke results in increased abundance of Air Pollutants] which results in decreased expression of POLR1H mRNA (PMID 38245732)
- [Air Pollutants results in increased abundance of Particulate Matter] which results in increased expression of POLR2A mRNA (PMID 37586242)
- [Air Pollutants results in increased abundance of Ozone] which affects the expression of POLR2B mRNA (PMID 35430440)
- [Air Pollutants results in increased abundance of Ozone] which affects the expression of POLR2D mRNA (PMID 35430440)
- [Air Pollutants results in increased abundance of Particulate Matter] which results in decreased expression of POLR2G mRNA (PMID 37586242)
- [Smoke results in increased abundance of Air Pollutants] which results in increased expression of POLR2I mRNA (PMID 38245732)
- [Air Pollutants results in increased abundance of Particulate Matter] which results in increased expression of POLR2J4 mRNA (PMID 37586242, 38156290)
- [Air Pollutants results in increased abundance of Particulate Matter] which results in decreased expression of POLR2K mRNA (PMID 37586242)
- [Air Pollutants results in increased abundance of Particulate Matter analog] which results in decreased expression of POLR2L mRNA (PMID 38156290)
- [Air Pollutants results in increased abundance of Particulate Matter] which results in decreased expression of POLR2L mRNA (PMID 38156290)
- [Air Pollutants results in increased abundance of Particulate Matter] which results in decreased expression of POLR3C mRNA (PMID 37586242)
- [Air Pollutants results in increased abundance of Particulate Matter] which results in increased expression of POLR3C mRNA (PMID 38156290)
- [Air Pollutants results in increased abundance of Particulate Matter] which results in decreased expression of POLR3D mRNA (PMID 37586242)
- [Air Pollutants results in increased abundance of Particulate Matter] which results in increased expression of POLR3D mRNA (PMID 38156290)
- [Air Pollutants results in increased abundance of [Acrolein co-treated with methacrylaldehyde co-treated with alpha-pinene co-treated with Ozone]] which results in increased oxidation of POLR3E mRNA (PMID 32699268)
- [Air Pollutants results in increased abundance of Particulate Matter] which results in increased expression of POLR3E mRNA (PMID 38156290)
- [Air Pollutants results in increased abundance of Particulate Matter] which results in decreased expression of POLR3F mRNA (PMID 37586242)
- [Air Pollutants results in increased abundance of Particulate Matter] which results in increased expression of POLR3G mRNA (PMID 38156290)
- [Smoke results in increased abundance of Air Pollutants] which results in decreased expression of POLR3G mRNA (PMID 38245732)
- [Air Pollutants results in increased abundance of Particulate Matter] which results in decreased expression of POLR3GL mRNA (PMID 37586242)
- [Air Pollutants results in increased abundance of [Acrolein co-treated with methacrylaldehyde co-treated with alpha-pinene co-treated with Ozone]] which affects the expression of POLR3H mRNA (PMID 32699268)
- [Air Pollutants results in increased abundance of [Acrolein co-treated with methacrylaldehyde co-treated with alpha-pinene co-treated with Ozone]] which results in increased oxidation of POLRMT mRNA (PMID 32699268)
- [Air Pollutants results in increased abundance of Particulate Matter] which results in increased expression of POM121 mRNA (PMID 37586242)
- [Air Pollutants results in increased abundance of Particulate Matter] which results in decreased expression of POMGNT2 mRNA (PMID 37586242)
- [[Coal results in increased abundance of Smoke] which results in increased abundance of Air Pollutants] which results in increased expression of POMGNT2 mRNA (PMID 26468118)
- [Air Pollutants results in increased abundance of [Acrolein co-treated with methacrylaldehyde co-treated with alpha-pinene co-treated with Ozone]] which results in decreased expression of POMK mRNA (PMID 32699268)
- [Air Pollutants results in increased abundance of Particulate Matter] which results in increased expression of POMK mRNA (PMID 37586242)
- [Air Pollutants results in increased abundance of Particulate Matter] which results in decreased expression of POMP mRNA (PMID 37586242)
- [Air Pollutants results in increased abundance of [Acrolein co-treated with methacrylaldehyde co-treated with alpha-pinene co-treated with Ozone]] which results in decreased expression of and results in increased oxidation of POMT1 mRNA (PMID 32699268)
- [Air Pollutants results in increased abundance of Benzo(a)pyrene] which results in decreased expression of PON1 protein (PMID 36982514)
- [Air Pollutants results in increased abundance of Particulate Matter] which affects the methylation of PON1 gene (PMID 35835166)
- [Air Pollutants results in increased abundance of Particulate Matter] which results in decreased expression of PON2 mRNA (PMID 38156290)
- [Air Pollutants results in increased abundance of [Benzo(a)pyrene co-treated with ceric oxide]] which results in decreased expression of PON3 protein (PMID 36982514)
- [Air Pollutants results in increased abundance of Ozone] which affects the methylation of PON3 gene (PMID 35835166)
- [Air Pollutants results in increased abundance of [Acrolein co-treated with methacrylaldehyde co-treated with alpha-pinene co-treated with Ozone]] which results in increased oxidation of POP1 mRNA (PMID 32699268)
- [Air Pollutants results in increased abundance of Particulate Matter] which results in decreased expression of POP1 mRNA (PMID 37586242, 38156290)
- [Air Pollutants results in increased abundance of Particulate Matter] which results in decreased expression of POP4 mRNA (PMID 37586242)
- [Air Pollutants results in increased abundance of Particulate Matter] which results in decreased expression of POP5 mRNA (PMID 37586242, 38156290)
- [Air Pollutants results in increased abundance of Particulate Matter analog] which results in increased expression of POPDC3 mRNA (PMID 38156290)
- [Air Pollutants results in increased abundance of Particulate Matter] which results in decreased expression of POPDC3 mRNA (PMID 37586242)
- [Air Pollutants results in increased abundance of Particulate Matter] which results in increased expression of POPDC3 mRNA (PMID 38156290)
- [Air Pollutants results in increased abundance of [Acrolein co-treated with methacrylaldehyde co-treated with alpha-pinene co-treated with Ozone]] which results in increased oxidation of POR mRNA (PMID 32699268)
- [Air Pollutants results in increased abundance of Particulate Matter] which results in decreased expression of POT1 mRNA (PMID 37586242)
- [Air Pollutants results in increased abundance of Particulate Matter] which results in decreased expression of POTEKP mRNA (PMID 38200189)
- [Air Pollutants results in increased abundance of Particulate Matter] which affects the methylation of POU2AF1 gene (PMID 35835166)
- [Air Pollutants results in increased abundance of Particulate Matter] which results in increased expression of POU2AF1 mRNA (PMID 37586242)
- [Air Pollutants results in increased abundance of [Acrolein co-treated with methacrylaldehyde co-treated with alpha-pinene co-treated with Ozone]] which results in decreased expression of and results in increased oxidation of POU2F1 mRNA (PMID 32699268)
- [Smoke results in increased abundance of Air Pollutants] which results in decreased expression of POU2F1 mRNA (PMID 38245732)
- [Air Pollutants results in increased abundance of Particulate Matter analog] which results in increased expression of POU2F2 mRNA (PMID 38156290)
- [Air Pollutants results in increased abundance of Particulate Matter] which results in increased expression of POU2F2 mRNA (PMID 38156290)
- [Air Pollutants results in increased abundance of Ozone] which affects the expression of POU5F2 mRNA (PMID 35430440)
- [Air Pollutants results in increased abundance of Particulate Matter] which results in increased expression of POU6F2 mRNA (PMID 37586242)
- [Air Pollutants results in increased abundance of Particulate Matter] which results in decreased expression of PPA1 mRNA (PMID 37586242)
- [Air Pollutants results in increased abundance of Ozone] which affects the expression of PPAN mRNA (PMID 35430440)
- [Air Pollutants results in increased abundance of [Acrolein co-treated with methacrylaldehyde co-treated with alpha-pinene co-treated with Ozone]] which results in decreased expression of and results in increased oxidation of PPARG mRNA (PMID 32699268)
- [Air Pollutants results in increased abundance of Particulate Matter analog] which results in increased expression of PPARG mRNA (PMID 38156290)
- [Air Pollutants results in increased abundance of Particulate Matter analog] which results in decreased expression of PPARGC1A mRNA (PMID 38156290)
- [Air Pollutants results in increased abundance of Particulate Matter] which results in decreased expression of PPARGC1A mRNA (PMID 38156290)
- [Air Pollutants results in increased abundance of Particulate Matter] which results in decreased expression of PPBP mRNA (PMID 38200189)
- [Air Pollutants results in increased abundance of Ozone] which affects the expression of PPCDC mRNA (PMID 35430440)
- [Air Pollutants results in increased abundance of Particulate Matter] which results in decreased expression of PPCS mRNA (PMID 37586242)
- [Air Pollutants results in increased abundance of Particulate Matter] which results in increased expression of PPDPF mRNA (PMID 37586242)
- [Smoke results in increased abundance of Air Pollutants] which results in decreased expression of PPDPF mRNA (PMID 38245732)
- [Air Pollutants results in increased abundance of [Acrolein co-treated with methacrylaldehyde co-treated with alpha-pinene co-treated with Ozone]] which results in increased oxidation of PPFIA1 mRNA (PMID 32699268)
- [Air Pollutants results in increased abundance of Ozone] which affects the expression of PPFIA1 mRNA (PMID 35430440)
- [Air Pollutants results in increased abundance of [Acrolein co-treated with methacrylaldehyde co-treated with alpha-pinene co-treated with Ozone]] which results in decreased expression of PPFIBP1 mRNA (PMID 32699268)
- [Air Pollutants results in increased abundance of [Acrolein co-treated with methacrylaldehyde co-treated with alpha-pinene co-treated with Ozone]] which results in increased oxidation of PPHLN1 mRNA (PMID 32699268)
- [Air Pollutants results in increased abundance of Particulate Matter] which results in decreased expression of PPIC mRNA (PMID 37586242)
- [Air Pollutants results in increased abundance of Ozone] which affects the expression of PPID mRNA (PMID 35430440)
- [Air Pollutants results in increased abundance of Particulate Matter] which results in decreased expression of PPID mRNA (PMID 37586242)
- [Air Pollutants results in increased abundance of Ozone] which affects the expression of PPIE mRNA (PMID 35430440)
- [Air Pollutants results in increased abundance of Particulate Matter] which results in decreased expression of PPIG mRNA (PMID 37586242)
- [Air Pollutants results in increased abundance of [Acrolein co-treated with methacrylaldehyde co-treated with alpha-pinene co-treated with Ozone]] which results in increased oxidation of PPIL1 mRNA (PMID 32699268)
- [Air Pollutants results in increased abundance of [Acrolein co-treated with methacrylaldehyde co-treated with alpha-pinene co-treated with Ozone]] which results in increased expression of PPIL2 mRNA (PMID 32699268)
- [Air Pollutants results in increased abundance of Particulate Matter] which results in decreased expression of PPIL3 mRNA (PMID 37586242)
- [Air Pollutants results in increased abundance of Particulate Matter] which results in increased expression of PPIL6 mRNA (PMID 38156290)
- [Smoke results in increased abundance of Air Pollutants] which results in increased expression of PPIL6 mRNA (PMID 38245732)
- [Air Pollutants results in increased abundance of [Acrolein co-treated with methacrylaldehyde co-treated with alpha-pinene co-treated with Ozone]] which results in decreased expression of and results in increased oxidation of PPIP5K1 mRNA (PMID 32699268)
- [Air Pollutants results in increased abundance of Particulate Matter] which results in decreased expression of PPIP5K2 mRNA (PMID 37586242)
- [Air Pollutants results in increased abundance of [Acrolein co-treated with methacrylaldehyde co-treated with alpha-pinene co-treated with Ozone]] which results in increased oxidation of PPL mRNA (PMID 32699268)
- [Air Pollutants results in increased abundance of Particulate Matter analog] which results in decreased expression of PPL mRNA (PMID 38156290)
- [Air Pollutants results in increased abundance of Particulate Matter] which results in decreased expression of PPL mRNA (PMID 38156290)
- [Air Pollutants results in increased abundance of Ozone] which affects the expression of PPM1A mRNA (PMID 35430440)
- [Air Pollutants results in increased abundance of [Acrolein co-treated with methacrylaldehyde co-treated with alpha-pinene co-treated with Ozone]] which results in increased oxidation of PPM1B mRNA (PMID 32699268)
- [Air Pollutants results in increased abundance of Particulate Matter] which results in decreased expression of PPM1B mRNA (PMID 37586242)
- [Air Pollutants results in increased abundance of Ozone] which affects the expression of PPM1F mRNA (PMID 35430440)
- [Air Pollutants results in increased abundance of Particulate Matter] which results in decreased expression of PPM1H mRNA (PMID 38156290)
- [Smoke results in increased abundance of Air Pollutants] which results in decreased expression of PPM1H mRNA (PMID 38245732)
- [[Coal results in increased abundance of Smoke] which results in increased abundance of Air Pollutants] which results in decreased expression of PPM1L mRNA (PMID 26468118)
- [Smoke results in increased abundance of Air Pollutants] which results in increased expression of PPOX mRNA (PMID 38245732)
- [Air Pollutants results in increased abundance of Particulate Matter analog] which results in decreased expression of PPP1CA mRNA (PMID 38156290)
- [Air Pollutants results in increased abundance of Particulate Matter] which results in decreased expression of PPP1CA mRNA (PMID 38156290)
- [Air Pollutants results in increased abundance of Particulate Matter] which results in decreased expression of PPP1CB mRNA (PMID 37586242)
- [Smoke results in increased abundance of Air Pollutants] which results in decreased expression of PPP1CB mRNA (PMID 38245732)
- [Air Pollutants results in increased abundance of Particulate Matter] which results in decreased expression of PPP1CC mRNA (PMID 37586242)
- [Air Pollutants results in increased abundance of Particulate Matter] which results in decreased expression of PPP1R12A mRNA (PMID 37586242)
- [Air Pollutants results in increased abundance of Ozone] which affects the expression of PPP1R12B mRNA (PMID 35430440)
- [Air Pollutants results in increased abundance of Particulate Matter] which results in increased expression of PPP1R12B mRNA (PMID 37586242)
- [Air Pollutants results in increased abundance of Ozone] which affects the expression of PPP1R12C mRNA (PMID 35430440)
- [Air Pollutants results in increased abundance of Particulate Matter] which results in increased expression of PPP1R12C mRNA (PMID 37586242)
- [Air Pollutants results in increased abundance of Ozone] which affects the expression of PPP1R13B mRNA (PMID 35430440)
- [Air Pollutants results in increased abundance of Particulate Matter analog] which results in decreased expression of PPP1R13L mRNA (PMID 38156290)
- [Air Pollutants results in increased abundance of Particulate Matter] which results in decreased expression of PPP1R13L mRNA (PMID 38156290)
- [Air Pollutants results in increased abundance of Particulate Matter] which results in decreased expression of PPP1R14A mRNA (PMID 38156290)
- [Air Pollutants results in increased abundance of Particulate Matter] which results in decreased expression of PPP1R14C mRNA (PMID 38156290)
- [Air Pollutants results in increased abundance of Ozone] which affects the expression of PPP1R15A mRNA (PMID 35430440)
- [Air Pollutants results in increased abundance of Particulate Matter analog] which results in increased expression of PPP1R15A mRNA (PMID 38156290)
- [Air Pollutants results in increased abundance of Particulate Matter] which results in increased expression of PPP1R15A mRNA (PMID 38156290)
- [Smoke results in increased abundance of Air Pollutants] which results in increased expression of PPP1R15A mRNA (PMID 38245732)
- [Air Pollutants results in increased abundance of Ozone] which affects the expression of PPP1R15B mRNA (PMID 35430440)
- [Air Pollutants results in increased abundance of Particulate Matter] which results in decreased expression of PPP1R15B mRNA (PMID 37586242)
- [Air Pollutants results in increased abundance of [Acrolein co-treated with methacrylaldehyde co-treated with alpha-pinene co-treated with Ozone]] which results in increased oxidation of PPP1R16A mRNA (PMID 32699268)
- [Smoke results in increased abundance of Air Pollutants] which results in increased expression of PPP1R16A mRNA (PMID 38245732)
- [Air Pollutants results in increased abundance of Particulate Matter analog] which results in decreased expression of PPP1R16B mRNA (PMID 38156290)
- [Air Pollutants results in increased abundance of Particulate Matter] which results in decreased expression of PPP1R16B mRNA (PMID 38156290)
- [[Coal results in increased abundance of Smoke] which results in increased abundance of Air Pollutants] which results in increased expression of PPP1R1A mRNA (PMID 26468118)
- [Air Pollutants results in increased abundance of Particulate Matter] which results in decreased expression of PPP1R1B mRNA (PMID 38156290)
- [Air Pollutants results in increased abundance of Particulate Matter] which results in increased expression of PPP1R1B mRNA (PMID 37586242)
- [Air Pollutants results in increased abundance of Ozone] which affects the expression of PPP1R35 mRNA (PMID 35430440)
- [Smoke results in increased abundance of Air Pollutants] which results in increased expression of PPP1R35 mRNA (PMID 38245732)
- [Air Pollutants results in increased abundance of Particulate Matter] which results in increased expression of PPP1R37 mRNA (PMID 37586242)
- [Air Pollutants results in increased abundance of Particulate Matter] which results in increased expression of PPP1R3B mRNA (PMID 38156290)
- [Air Pollutants results in increased abundance of Particulate Matter] which results in decreased expression of PPP1R3C mRNA (PMID 38156290)
- [Air Pollutants results in increased abundance of Ozone] which affects the expression of PPP1R3E mRNA (PMID 35430440)
- [[Coal results in increased abundance of Smoke] which results in increased abundance of Air Pollutants] which results in increased expression of PPP1R42 mRNA (PMID 26468118)
- [Smoke results in increased abundance of Air Pollutants] which results in increased expression of PPP1R42 mRNA (PMID 38245732)
- [Air Pollutants results in increased abundance of Particulate Matter] which results in decreased expression of PPP1R7 mRNA (PMID 37586242)
- [Air Pollutants results in increased abundance of Particulate Matter] which results in decreased expression of PPP1R8 mRNA (PMID 37586242)
- [Air Pollutants results in increased abundance of [Acrolein co-treated with methacrylaldehyde co-treated with alpha-pinene co-treated with Ozone]] which results in increased expression of PPP1R9A mRNA (PMID 32699268)
- [Air Pollutants results in increased abundance of Ozone] which affects the expression of PPP1R9B mRNA (PMID 35430440)
- [Air Pollutants results in increased abundance of Particulate Matter] which results in increased expression of PPP1R9B mRNA (PMID 37586242)
- [Smoke results in increased abundance of Air Pollutants] which results in decreased expression of PPP1R9B mRNA (PMID 38245732)
- [Air Pollutants results in increased abundance of Particulate Matter] which results in decreased expression of PPP2CA mRNA (PMID 37586242)
- [Air Pollutants results in increased abundance of Particulate Matter] which results in increased expression of PPP2CB mRNA (PMID 38156290)
- [Smoke results in increased abundance of Air Pollutants] which results in decreased expression of PPP2CB mRNA (PMID 38245732)
- [Smoke results in increased abundance of Air Pollutants] which results in increased expression of PPP2R1A mRNA (PMID 38245732)
- [Air Pollutants results in increased abundance of Ozone] which affects the expression of PPP2R2D mRNA (PMID 35430440)
- [Air Pollutants results in increased abundance of Particulate Matter] which results in decreased expression of PPP2R3A mRNA (PMID 37586242)
- [[Coal results in increased abundance of Smoke] which results in increased abundance of Air Pollutants] which results in decreased expression of PPP2R3A mRNA (PMID 26468118)
- [Air Pollutants results in increased abundance of Ozone] which affects the expression of PPP2R3B mRNA (PMID 35430440)
- [Air Pollutants results in increased abundance of Particulate Matter] which results in increased expression of PPP2R5B mRNA (PMID 38156290)
- [Air Pollutants results in increased abundance of Particulate Matter] which results in decreased expression of PPP2R5D mRNA (PMID 38156290)
- [Air Pollutants results in increased abundance of Ozone] which affects the expression of PPP2R5E mRNA (PMID 35430440)
- [Air Pollutants results in increased abundance of Particulate Matter] which results in decreased expression of PPP2R5E mRNA (PMID 37586242)
- [Air Pollutants results in increased abundance of [Acrolein co-treated with methacrylaldehyde co-treated with alpha-pinene co-treated with Ozone]] which results in increased oxidation of PPP3CA mRNA (PMID 32699268)
- [Air Pollutants results in increased abundance of Ozone] which affects the expression of PPP3CA mRNA (PMID 35430440)
- [Air Pollutants results in increased abundance of Particulate Matter] which results in decreased expression of PPP3CB mRNA (PMID 37586242)
- [[Coal results in increased abundance of Smoke] which results in increased abundance of Air Pollutants] which results in decreased expression of PPP3CC mRNA (PMID 26468118)
- [Air Pollutants results in increased abundance of [Acrolein co-treated with methacrylaldehyde co-treated with alpha-pinene co-treated with Ozone]] which results in increased expression of PPP4C mRNA (PMID 32699268)
- [Air Pollutants results in increased abundance of Ozone] which affects the expression of PPP4C mRNA (PMID 35430440)
- [Air Pollutants results in increased abundance of [Acrolein co-treated with methacrylaldehyde co-treated with alpha-pinene co-treated with Ozone]] which results in increased oxidation of PPP4R1 mRNA (PMID 32699268)
- [Air Pollutants results in increased abundance of Particulate Matter] which results in decreased expression of PPP4R1 mRNA (PMID 37586242)
- [Air Pollutants results in increased abundance of Particulate Matter] which results in decreased expression of PPP4R2 mRNA (PMID 37586242)
- [Air Pollutants results in increased abundance of Ozone] which affects the expression of PPP4R3A mRNA (PMID 35430440)
- [Air Pollutants results in increased abundance of [Acrolein co-treated with methacrylaldehyde co-treated with alpha-pinene co-treated with Ozone]] which results in increased oxidation of PPP4R3B mRNA (PMID 32699268)
- [Air Pollutants results in increased abundance of Particulate Matter analog] which results in increased expression of PPP4R4 mRNA (PMID 38156290)
- [Air Pollutants results in increased abundance of Particulate Matter] which results in increased expression of PPP4R4 mRNA (PMID 38156290)
- [Air Pollutants results in increased abundance of Particulate Matter] which results in decreased expression of PPP5C mRNA (PMID 38156290)
- [Air Pollutants results in increased abundance of Particulate Matter] which results in decreased expression of PPP6C mRNA (PMID 37586242)
- [Air Pollutants results in increased abundance of [Acrolein co-treated with methacrylaldehyde co-treated with alpha-pinene co-treated with Ozone]] which results in increased oxidation of PPP6R1 mRNA (PMID 32699268)
- [Air Pollutants results in increased abundance of Particulate Matter] which results in decreased expression of PPP6R1 mRNA (PMID 38156290)
- [Air Pollutants results in increased abundance of Ozone] which affects the expression of PPP6R2 mRNA (PMID 35430440)
- [Air Pollutants results in increased abundance of [Acrolein co-treated with methacrylaldehyde co-treated with alpha-pinene co-treated with Ozone]] which results in increased oxidation of PPP6R3 mRNA (PMID 32699268)
- [Air Pollutants results in increased abundance of Particulate Matter] which results in increased expression of PPRC1 mRNA (PMID 38156290)
- [Air Pollutants results in increased abundance of [Acrolein co-treated with methacrylaldehyde co-treated with alpha-pinene co-treated with Ozone]] which results in decreased expression of and results in increased oxidation of PPT1 mRNA (PMID 32699268)
- [Air Pollutants results in increased abundance of Ozone] which affects the expression of PPT1 mRNA (PMID 35430440)
- [Air Pollutants results in increased abundance of Particulate Matter] which results in decreased expression of PPT1 mRNA (PMID 37586242)
